FGFR2 (fibroblast growth factor receptor 2)
Signalling relations curated in SPIKE. Organism: Homo sapiens.

Member of: RTKs (family); FGFR (family)
Upstream: E2F1 activates (+) FGFR2 by transcription regulation. Generated from Curie catalysis cre947 and reaction (re947) [Calzone 2008, PMID 18319725]
Interacts with: FGF10 (Y2H) [PMID 12591959, 17145710]; FGF2 (Y2H) [PMID 17145710, 17981115]; FGF1 (Y2H) [PMID 10618369, 17145710]